Puromycin Aminonucleoside
Mus musculus, Comparative Toxicogenomics Database, MeSH D011692

Puromycin Aminonucleoside results in decreased expression of protein:
- Hadh, Ucp3 (PMID 19264907)
- Rbbp7, Synpo (PMID 15798086)
- Bcl2l1 (PMID 15987750)
- Nphs1 (PMID 17890881)
- Nphs2 (PMID 18509322)
- Pdpn (PMID 12032185)

Puromycin Aminonucleoside results in increased expression of protein:
- Apex1, Cdkn1a, Polb (PMID 17035936)
- Bax, Trp53 (PMID 15987750)
- Ptgs2 (PMID 17890881)
- Rhoa (PMID 16452496)

Puromycin Aminonucleoside affects the localization of protein:
- Tjp1, Wtip (PMID 15798086)
- Aifm1 (PMID 15987750)
- Vcl (PMID 19617259)

Puromycin Aminonucleoside results in decreased expression of mRNA:
- Kirrel1 (PMID 18367845)
- Nphs1 (PMID 17890881)
- Pdpn (PMID 12032185)

Puromycin Aminonucleoside affects the transport of protein:
- Alb (PMID 15798086)

Puromycin Aminonucleoside results in increased activity of protein:
- Cat (PMID 15496159)

Puromycin Aminonucleoside results in increased phosphorylation of protein:
- Ppp1r12a (PMID 18367845)

Puromycin Aminonucleoside results in increased expression of mRNA:
- Ptgs2 (PMID 17890881)

Puromycin Aminonucleoside affects the expression of protein:
- Sod2 (PMID 19264907)

Interactions in context:
- Dexamethasone inhibits the reaction [Puromycin Aminonucleoside affects the localization of AIFM1 protein] (PMID 15987750)
- 1,3-dimethylthiourea inhibits the reaction [Puromycin Aminonucleoside results in increased expression of APEX1 protein] (PMID 17035936)
- APOE protein results in decreased susceptibility to Puromycin Aminonucleoside (PMID 12472773)
- Dexamethasone inhibits the reaction [Puromycin Aminonucleoside results in increased expression of BAX protein] (PMID 15987750)
- Dexamethasone inhibits the reaction [Puromycin Aminonucleoside results in decreased expression of BCL2L1 protein] (PMID 15987750)
- [Puromycin Aminonucleoside co-treated with pifithrin] results in increased expression of BCL2L1 protein (PMID 15987750)
- Puromycin Aminonucleoside results in increased expression of and results in increased glycosylation of CD36 protein (PMID 19264907)
- 1,3-dimethylthiourea inhibits the reaction [Puromycin Aminonucleoside results in increased expression of CDKN1A protein] (PMID 17035936)
- CTSL gene mutant form results in decreased susceptibility to Puromycin Aminonucleoside (PMID 15197181)
- GNAQ protein results in increased susceptibility to Puromycin Aminonucleoside (PMID 16267159)
- Y 27632 inhibits the reaction [Puromycin Aminonucleoside results in decreased expression of KIRREL1 mRNA] (PMID 18367845)
- triptolide inhibits the reaction [Puromycin Aminonucleoside results in decreased expression of NPHS1 protein] (PMID 18509322)
- Y 27632 inhibits the reaction [Puromycin Aminonucleoside results in decreased expression of NPHS1 mRNA] (PMID 18367845)
- triptolide inhibits the reaction [Puromycin Aminonucleoside results in decreased expression of NPHS2 protein] (PMID 18509322)
- 1,3-dimethylthiourea inhibits the reaction [Puromycin Aminonucleoside results in increased expression of POLB protein] (PMID 17035936)
- Y 27632 inhibits the reaction [Puromycin Aminonucleoside results in increased phosphorylation of PPP1R12A protein] (PMID 18367845)
- Fluvastatin inhibits the reaction [Puromycin Aminonucleoside results in increased expression of RHOA protein] (PMID 16452496)
- 1,3-dimethylthiourea inhibits the reaction [Puromycin Aminonucleoside results in increased expression of TRP53 protein] (PMID 17035936)
- Dexamethasone inhibits the reaction [Puromycin Aminonucleoside results in increased expression of TRP53 protein] (PMID 15987750)

Effects on cell and tissue processes:
- AIFM1 protein affects the reaction [Puromycin Aminonucleoside results in increased apoptotic process], in Podocytes, Cell Line, Transformed (PMID 15987750)
- Dexamethasone inhibits the reaction [Puromycin Aminonucleoside results in increased apoptotic process], in Podocytes, Cell Line, Transformed (PMID 15987750)
- [pifithrin results in decreased activity of TRP53 protein] inhibits the reaction [Puromycin Aminonucleoside results in increased apoptotic process], in Podocytes, Cell Line, Transformed (PMID 15987750)
- [Puromycin Aminonucleoside co-treated with CDKN1A protein] results in increased apoptotic process, in Podocytes, Cells, Cultured (PMID 16164639)
- Puromycin Aminonucleoside results in increased apoptotic process, in Podocytes, Cell Line, Transformed (PMID 15987750)
- TRP53 protein affects the reaction [Puromycin Aminonucleoside results in increased apoptotic process], in Podocytes, Cell Line, Transformed (PMID 15987750)
